ganglioside GA1 (cpd41593) in ModelSEED biochemistry

formula C30H50N2O23R2, charge 0; SMILES *C(=O)N[C@@H](CO[C@@H]1O[C@H](CO)[C@@H](O[C@@H]2O[C@H](CO)[C@H](O[C@@H]3O[C@H](CO)[C@H](O)[C@H](O[C@@H]4O[C@H](CO)[C@H](O)[C@H](O)[C@H]4O)[C@H]3NC(C)=O)[C@H](O)[C@H]2O)[C@H](O)[C@H]1O)[C@@H](*)O

ChEBI 88069

Formed in:
- H2O + ganglioside GM1 <=> Neu5Ac + ganglioside GA1 (rxn52523)
- H2O + ganglioside GM1b <=> Neu5Ac + ganglioside GA1 (rxn52628)
Consumed in:
- CMP-N-acetylneuraminate + ganglioside GA1 <=> CMP + H+ + ganglioside GM1b (rxn52582)
- GDP-beta-L-fucose + ganglioside GA1 <=> GDP + H+ + ganglioside Fuc-GA1 (rxn52597)
- CMP-N-acetylneuraminate + ganglioside GA1 <=> CMP + H+ + ganglioside GM1alpha (rxn54332)
- UDP-N-acetylglucosamine + ganglioside GA1 <=> UDP + H+ + ganglioside beta-DGlcNAc-(1->6)-GA1 (rxn56766)